Katnb1 (MGI:MGI:1921437)
GO-CAM causal activity model. Organism: Mus musculus.

Annotated activities:
- Katnb1 has dynein complex binding [direct assay: PMID 16203747]
- Katnb1 has protein binding; input Pafah1b1 [physical interaction: PMID 16203747]
- Katnb1 has protein binding; input Katna1 [physical interaction: PMID 16203747]
- Katnb1 has protein binding; input Ndel1 [physical interaction: PMID 16203747]
Other statements:
- Katnb1 (located in axon (part of brain; part of CNS neuron (sensu Vertebrata))) [direct assay: PMID 16203747]
- Katnb1 (located in axon (part of neuron; part of dorsal root ganglion)) [direct assay: PMID 15944385]
- Katnb1 (located in axon (part of trigeminal nerve; part of neuron)) [direct assay: PMID 15944385]
- Katnb1 (located in centrosome (part of brain)) [direct assay: PMID 16203747]
- Katnb1 (part of katanin complex) [sequence orthology: GO_REF:0000008]